Organism: Streptococcus pneumoniae serotype 2 (strain D39 / NCTC 7466)

Member: Glucose-6-phosphate isomerase, gene pgi (SPD_1897), UniProt Q04IA2, EC 5.3.1.9
  alpha-D-glucose 6-phosphate = beta-D-fructose 6-phosphate [RHEA:11816]
  Location: Cytoplasm
  Evidence for the pathway: by sequence model
Member: Triosephosphate isomerase, gene tpiA (SPD_1404), UniProt Q04JH4, EC 5.3.1.1
  D-glyceraldehyde 3-phosphate = dihydroxyacetone phosphate [RHEA:18585]
  Location: Cytoplasm
  Evidence for the pathway: by sequence model

Pathway: gluconeogenesis (carbohydrate biosynthesis) in Streptococcus pneumoniae serotype 2 (strain D39 / NCTC 7466).
